Compound: alpha-D-Gal-(1->3)-alpha-D-GlcNAc-diphospho-ditrans,octacis-undecaprenol
KEGG compound C21493

Properties
- Formula: C69H115NO17P2
- Exact mass: 1291.7640
- Mol weight: 1292.59

Reactions
- UDP-alpha-D-galactose + N-Acetyl-D-glucosaminyldiphosphoundecaprenol <=> UDP + alpha-D-Gal-(1->3)-alpha-D-GlcNAc-diphospho-ditrans,octacis-undecaprenol (R11599, EC 2.4.1.343)

Classification
- Lipids > PR  Prenol lipids > PR03 Polyprenols > PR0303 Bactoprenol diphosphates

Cross-references
- PubChem: 333497476
